Iqub (MGI:MGI:3041159)
Organism: Mus musculus
Type: Gene Ontology causal activity model

Annotated activities:
- Iqub acts causally upstream of or within smoothened signaling pathway (occurs in osteoblast) [mutant phenotype: PMID 21289087]
- Iqub acts causally upstream of or within cilium assembly (occurs in kidney medulla collecting duct epithelial cell) [mutant phenotype: PMID 21289087]
- Iqub has protein binding; input Gstm1 [physical interaction: PMID 19706271]
- Iqub has protein binding; input Cep295nl [physical interaction: PMID 19706271]
Other statements:
- Iqub (located in acrosomal vesicle) [direct assay: PMID 19706271]
- Iqub (located in motile cilium) [direct assay: PMID 19706271]